Relations of Homo sapiens DHRS7B in Comparative Toxicogenomics Database, through Pathway Commons

DHRS7B is affected by 4,4'-sulfonyldiphenol [PMID 31945527]; Aflatoxin B2 alpha [PMID 30157460]; Bisphenol B [PMID 34186270]; Lactic Acid [PMID 30851411]; N(alpha)-methyl-L-tryptophan [PMID 31054353]; Selenium [PMID 19244175]; acrylamide [PMID 32763439]; aflatoxin B1 [PMID 30157460]; aristolochic acid A [PMID 33212167]; atrazine [PMID 22378314]; benzo[a]pyrene [PMID 27901495]; benzo[a]pyrene diol epoxide I [PMID 26238291]; copper(II) sulfate [PMID 19549813]; doxorubicin [PMID 29803840]; isotretinoin [PMID 20436886]; ivermectin [PMID 32959892]; temozolomide [PMID 31758290]; tunicamycin [PMID 29453283]; valproic acid [PMID 15901671, 19101580, 23179753, 25979313].